Chlorophyll biosynthesis in Prochlorococcus marinus (strain MIT 9215)

Class: Porphyrin-containing compound metabolism

Member: Glutamyl-tRNA reductase, gene hemA (P9215_08621), UniProt A8G4E6, EC 1.2.1.70
  (S)-4-amino-5-oxopentanoate + tRNA(Glu) + NADP(+) = L-glutamyl-tRNA(Glu) + NADPH + H(+) [RHEA:12344]
  Evidence for the pathway: by sequence model
Member: Porphobilinogen deaminase, gene hemC (P9215_05771), UniProt A8G3L1, EC 2.5.1.61
  4 porphobilinogen + H2O = hydroxymethylbilane + 4 NH4(+) [RHEA:13185]
  Cofactors: dipyrromethane
  Evidence for the pathway: by sequence model
Member: Glutamate-1-semialdehyde 2,1-aminomutase, gene hemL (P9215_05651), UniProt A8G3J9, EC 5.4.3.8
  (S)-4-amino-5-oxopentanoate = 5-aminolevulinate [RHEA:14265]
  Cofactors: pyridoxal 5'-phosphate
  Location: Cytoplasm
  Evidence for the pathway: by sequence model
